MNXR196247: dTDP-D-olivose:premithramycin-A3 D-olivosyltransferase

Reaction: 3A-Deolivosylpremithramycin B (MNXM1363396) + dTDP (MNXM152) + 3 H(+) (MNXM1) = Premithramycin A3 (MNXM1371087) + dTDP-D-olivose (MNXM2670)
Mass and charge balanced.
Compounds:
- 3A-Deolivosylpremithramycin B (MNXM1363396; seedM:cpd19973), C47H61O21, charge -1, SMILES CO[C@@H]1C(=O)C(C(C)=O)=C([O-])[C@@]2(O[C@H]3C[C@@H](O[C@H]4C[C@@H](O[C@H]5C[C@](C)(O)[C@H](O)[C@@H](C)O5)[C@@H](O)[C@@H](C)O4)[C@H](O)[C@@H](C)O3)C(=O)C3=C(C=C4C=C(O[C@H]5C[C@@H](O)[C@H](O)[C@@H](C)O5)C(C)=C(O)C4=C3O)C[C@@H]12
- dTDP (MNXM152; chebi:58369), C10H13N2O11P2, charge -3, SMILES CC1=CN([C@H]2C[C@H](O)[C@@H](COP(=O)([O-])OP(=O)([O-])[O-])O2)C(=O)NC1=O
- H(+) (MNXM1; mnx:PROTON), H, charge 1, SMILES [H+]
- Premithramycin A3 (MNXM1371087; seedM:cpd19114), C41H51O18, charge -1, SMILES CO[C@@H]1C(=O)C(C(C)=O)=C([O-])[C@@]2(O[C@H]3C[C@@H](O[C@H]4C[C@@H](O[C@H]5C[C@](C)(O)[C@H](O)[C@@H](C)O5)[C@@H](O)[C@@H](C)O4)[C@H](O)[C@@H](C)O3)C(=O)C3=C(C=C4C=C(O)C(C)=C(O)C4=C3O)C[C@@H]12
- dTDP-D-olivose (MNXM2670; chebi:29729), C16H26N2O14P2, charge 0, SMILES CC1=CN([C@H]2C[C@H](O)[C@@H](COP(=O)(O)OP(=O)(O)O[C@@H]3C[C@@H](O)[C@H](O)[C@@H](C)O3)O2)C(=O)NC1=O
EC numbers: 2.4.1.-

The same reaction in each source database:
- ModelSEED rxn16192 (dTDP-D-olivose:premithramycin-A3 D-olivosyltransferase; R09351; premithramycin A3:dTDP-D-olivose D-olivosyltransferase): dTDP-D-olivose + Premithramycin A3 = dTDP + 3A-Deolivosylpremithramycin B
